Compound: Cefteram
KEGG compound C21548
Also called: CFTM; T-2525

## Properties
* Formula: C16H17N9O5S2
* Exact mass: 479.0794
* Mol weight: 479.50

## Classification
* Prodrugs [br08324.html]

## Comment
* Same as: D07655

## Cross-references
* CAS: 82547-58-8
* PubChem: 336445186
